Glyceraldehyde-3-phosphate dehydrogenase 1 (TDH1, YJL052W, UniProt P00360); also called GAPDH 1

Organism: Saccharomyces cerevisiae S288C
EC: 1.2.1.12
Location: Cytoplasm
General function: Involved in oxidoreductase activity, acting on the aldehyde or oxo group of donors, NAD or NADP as acceptor
Specific function: D-glyceraldehyde 3-phosphate + phosphate + NAD(+) = 3-phospho-D-glyceroyl phosphate + NADH

Reactions
D-Glyceraldehyde 3-phosphate + NAD + Phosphoric acid <=> Glyceric acid 1,3-biphosphate + NADH
D-Erythrose 4-phosphate + NAD + water => NADH + hydron + 4-Phospho-D-erythronate
NAD + D-Glyceraldehyde 3-phosphate + phosphate <=> NADH + 3-phospho-D-glyceroyl dihydrogen phosphate + hydron

Pathways
Glycolysis I (PW002386); Vitamin B6 (PW002488); Glycolysis / Gluconeogenesis (ec00010)

Metabolites
NAD; D-Glyceraldehyde 3-phosphate; NADH; D-Erythrose 4-phosphate; Glyceric acid 1,3-biphosphate; NAD(+); 3-phospho-D-glyceroyl dihydrogen phosphate; hydron; water; phosphate; Phosphoric acid; 4-Phospho-D-erythronate

Gene Ontology
Function: NAD or NADH binding; oxidoreductase activity, acting on the aldehyde or oxo group of donors; oxidoreductase activity, acting on the aldehyde or oxo group of donors, NAD or NADP as acceptor; glyceraldehyde-3-phosphate dehydrogenase activity; catalytic activity; binding; nucleotide binding; oxidoreductase activity
Process: small molecule metabolic process; alcohol metabolic process; monosaccharide metabolic process; hexose metabolic process; glucose metabolic process; metabolic process; oxidation reduction

References
PMID 6833300, PMID 8641269, PMID 17322287, PMID 9509572, PMID 10930071, PMID 11502169, PMID 14562106, PMID 15665377, PMID 17287358, PMID 18407956